Reaction: H2O + Faropenem sodium <-> Substituted beta-amino acid (SABIO-RK)

Aeromonas sobria: beta-lactamase (EC 3.5.2.6). Source: Biochemical characterization of the carbapenem-hydrolyzing beta-lactamase AsbM1 from Aeromonas sobria AER 14M: a member of a novel subgroup of metallo-beta-lactamases (PMID 8998985).
  Faropenem sodium + H2O => Substituted beta-amino acid; pH 7.2, 25 °C; kcat/Km(Faropenem sodium) 4.2e+05 M^-1 s^-1, kcat 15 s^-1, Km(Faropenem sodium) 3.6e-05 M